Graph of the IL-17 signaling pathway in KEGG database
PMC7327349

Candidate Homo sapiens genes, from OCR of the figure and alias matching: MPL, MPI, FADD, TRA, ELL, PLG, LCN2, MMP9, MMP3
